peptidyl carrier protein
KEGG ortholog K12720
Symbol: cloN5, couN5

[Reactions catalysed]
- L-Proline + Peptidyl-carrier protein + ATP <=> L-Prolyl-[pcp] + AMP + Diphosphate (R06746)
- ATP + L-Proline <=> Diphosphate + (L-Prolyl)adenylate (R12056)
- (L-Prolyl)adenylate + Peptidyl-carrier protein <=> AMP + L-Prolyl-[pcp] (R12057)

[Pathways]
- Novobiocin biosynthesis (map00401)
- Biosynthesis of secondary metabolites (map01110)

[Cross-references]
- COG: COG0236

[References]
- Pojer F et al. Molecular cloning and sequence analysis of the clorobiocin biosynthetic gene cluster: new insights into the biosynthesis of aminocoumarin antibiotics. Microbiology 148:3901-11 (2002) doi:10.1099/00221287-148-12-3901
- Wang ZX et al. Identification of the coumermycin A(1) biosynthetic gene cluster of Streptomyces rishiriensis DSM 40489. Antimicrob Agents Chemother 44:3040-8 (2000) doi:10.1128/AAC.44.11.3040-3048.2000
- Garneau S et al. Characterization of the formation of the pyrrole moiety during clorobiocin and coumermycin A1 biosynthesis. Biochemistry 44:2770-80 (2005) doi:10.1021/bi0476329
